Therapeutic Potential of Naturally Occurring Small Molecules to Target the Wnt/Beta-Catenin Signaling Pathway in Colorectal Cancer
Therapeutic Potential of Naturally Occurring Small Molecules to Target the Wnt/β-Catenin Signaling Pathway in Colorectal Cancer. Luiz F. S. Oliveira, et al. Cancers (Basel). 2022 Jan;14(2):403. PMC8774030, F5

Chemical structures from the naturally occurring small molecules that target the β-catenin protein in the Wnt/β-catenin signaling pathway.
